EC 5.4.3.8: glutamate-1-semialdehyde 2,1-aminomutase (BRENDA) (part 1 of 2)
Reaction: L-glutamate 1-semialdehyde = 5-aminolevulinate
Class: Isomerases > Intramolecular transferases > Transferring amino groups
Synonyms: Aminotransferase, glutamate semialdehyde, Glutamate-1-semialdehyde aminotransferase, Glutamate 1-semialdehyde aminotransferase, GSA aminotransferase, GSA-AT, GSA, GSAT, glutamate-1-semialdehyde aminomutase, GSAM, HemL, glutamate-1-semialdehyde-2,1-aminomutase, AtGSA1, GSA1, glutamate-1-semialdehyde-aminomutase, protein PA4088, PA4088, glutamate-1-semialdehyde amino-transferase
BRENDA pathways: heme metabolism
KEGG pathways: Biosynthesis of secondary metabolites; Microbial metabolism in diverse environments; Porphyrin metabolism
MetaCyc pathways: tetrapyrrole biosynthesis I (from glutamate)

Protein:
- Hordeum vulgare, Chlamydomonas reinhardtii, Pisum sativum, Synechococcus sp., Chlorella vulgaris, Propionibacterium freudenreichii, Brassica napus, Escherichia coli, Bacillus subtilis, Escherichia coli MG1655, Saccharolobus solfataricus, Saccharolobus solfataricus 98-3 [Kannangara 1978, Kannangara 1979, Wang 1984, Kannangara 1985, Mau 1988, Hoober 1988, Berry-Lowe 1992, Grimm 1989, Nair 1990, Smith 1992b, Mayer 1994, Brody 1995, Jahn 1991, Grimm 1990, Nair 1991, Pugh 1992, Smith 1991, Tyacke 1993, Murakami 1993a, Grimm 1997, Smith 1998, Tsang 2003, Lόer 2005, Lv 2006, Kang 2011]
- further papers [Matters 1994, Campanini 2013]
- PCC 6301; Synechococcus sp. [Grimm 1989, Bull 1990]
- PCC 6803; Synechococcus sp. [Rieble 1991]
- pv. phaseoli; Xanthomonas campestris [Murakami 1993b]
- wild-type and active site mutant K265R; Escherichia coli [Ilag 1992]
- wild-type and mutant enzyme Lys272Ala; Synechococcus sp. [Henning 1994]
- wild-type strain and gabaculine-resistant strain; Synechococcus sp. [Smith 1992a]
- GSA1 (P42799); Arabidopsis thaliana [Song 2016]
- hemL (P24630); Synechococcus sp. [Stetefeld 2006]
- hemL (P24630) (strain PCC 6301); Synechococcus sp. [Orriss 2010]
- hemL (P30949); Bacillus subtilis [Ge 2010]
- hemL (Q8NT73); Corynebacterium glutamicum, Corynebacterium glutamicum ATCC 13032 / DSM 20300 / JCM 1318 / LMG 3730 / NCIMB 10025 [Ramzi 2015]
- hemL (Q980U5); Saccharolobus solfataricus, Saccharolobus solfataricus P2 [Palmieri 1996]
- PA4088 (Q9HWU0); Pseudomonas aeruginosa, Pseudomonas aeruginosa ATCC 15692 / DSM 22644 / CIP 104116 / JCM 14847 / LMG 12228 / 1C / PRS 101 / PAO1 [Li 2018]

Reaction and mechanism:
- L-glutamate 1-semialdehyde = 5-aminolevulinate (catalytic mechanism via external aldimine and Gem-diamine intermediates, overview); Synechococcus sp. [Campanini 2013]
- L-glutamate 1-semialdehyde = 5-aminolevulinate (intermolecular transamination occurs during conversion of (S)-4-amino-5-oxopentanoate to 5-amino-4-oxopentanoate); Chlamydomonas reinhardtii [Mau 1988]
- L-glutamate 1-semialdehyde = 5-aminolevulinate (mechanism); Pisum sativum [Tyacke 1993]
- L-glutamate 1-semialdehyde = 5-aminolevulinate (ping-pong bi-bi mechanism in which 4,5-diaminovalerate is the second substrate and 4,5-dioxovalerate is an alternative first substrate); Synechococcus sp. [Smith 1991]
- L-glutamate 1-semialdehyde = 5-aminolevulinate (the catalytic mechanism includes enzyme-bound diaminovalerate as a central intermediate); Pisum sativum [Pugh 1992]
- L-glutamate 1-semialdehyde = 5-aminolevulinate (wild-type enzyme and gabaculine-resistant mutant enzyme use a ping-pong bi-bi mechanism in which 4,5-diaminovalerate is a likely intermediate); Synechococcus sp. [Smith 1992a]
- L-glutamate 1-semialdehyde = 5-aminolevulinate enzyme shows an active-site gating loop, which undergoes a dramatic conformational change during catalysis, that is simultaneously open in one subunit and closed in the other. Loop movement requires a beta-sheet-to-alpha-helix transition to assume the closed conformation, thus facilitating transport of substrate toward, and concomitantly forming, an integral part of the active site. The accompanying intersubunit cross-talk controls negative cooperativity between the allosteric pair; Synechococcus sp. [Stetefeld 2006]

Natural substrates and products:
- complex formation between glutamyl-tRNA reductase and glutamate-1-semialdehyde 2,1-aminomutase in Escherichia coli during the initial reactions of porphyrin biosynthesis suggests direct metabolic channeling between both enzymes to protect the reactive aldehyde species glutamate-1-semialdehyde; Escherichia coli [Lόer 2005]
- (S)-4-Amino-5-oxopentanoate -> ?; Pisum sativum [Nair 1990]
- (S)-4-Amino-5-oxopentanoate -> ? (4,5-diaminovalerate may be an intermediate in the synthesis of 5-amino-4-oxopentanoate); Hordeum vulgare [Berry-Lowe 1992]
- (S)-4-Amino-5-oxopentanoate -> ? (4,5-dioxovalerate and 4,5-diaminovalerate are reaction intermediates); Escherichia coli [Ilag 1992]
- (S)-4-Amino-5-oxopentanoate -> ? (enzyme catalyzes the last step in the conversion of Glu to 5-amino-4-oxopentanoate); Hordeum vulgare, Saccharolobus solfataricus, Saccharolobus solfataricus P2, Pisum sativum [Kannangara 1985, Berry-Lowe 1992, Palmieri 1996, Tyacke 1993]
- (S)-4-Amino-5-oxopentanoate -> ? (formation of 5-aminolevulinic acid, which is the first committed precursor of chlorophyll biosynthesis in the chloroplast); Chlamydomonas reinhardtii [Jahn 1991]
- (S)-4-Amino-5-oxopentanoate -> ? (induction of enzyme synthesis by light); Hordeum vulgare [Kannangara 1979]
- (S)-4-Amino-5-oxopentanoate -> ? (key enzyme in plant tetrapyrrole synthesis); Hordeum vulgare [Grimm 1990]
- (S)-4-Amino-5-oxopentanoate -> ? (key enzyme in the synthetic pathway leading to chlorophyll); Pisum sativum [Nair 1991]
- (S)-4-Amino-5-oxopentanoate -> ? (one of three enzymes in formation of 5-aminolevulinic acid from Glu via the five-carbon pathway); Synechococcus sp. [Rieble 1991]
- (S)-4-Amino-5-oxopentanoate -> ? (the enzyme may catalyze a part reaction in the conversion of L-Glu to 5-amino-4-oxopentanoate in greening plastids); Hordeum vulgare [Kannangara 1978]
- (S)-4-amino-5-oxopentanoate <=> 5-aminolevulinate (involved in chlorophyll biosynthesis); Brassica napus [Tsang 2003]
- (S)-4-amino-5-oxopentanoate <=> 5-aminolevulinate (involved in conversion of glutamate to 5-aminolevulinate); Synechococcus sp. [Smith 1998]
- glutamate-1-semialdehyde -> 5-amino-levulinate (the enzyme is involved in biosynthesis of the tetrapyrrole precursor, delta-aminolevulinic acid, from glutamate by the tRNA-dependent five-carbon pathway); Saccharolobus solfataricus, Saccharolobus solfataricus 98-3 [Matters 1994]
- L-glutamate 1-semialdehyde -> 5-aminolevulinate; Synechococcus sp., Arabidopsis thaliana, Pseudomonas aeruginosa, Pseudomonas aeruginosa ATCC 15692 / DSM 22644 / CIP 104116 / JCM 14847 / LMG 12228 / 1C / PRS 101 / PAO1, Corynebacterium glutamicum, Corynebacterium glutamicum ATCC 13032 / DSM 20300 / JCM 1318 / LMG 3730 / NCIMB 10025 [Campanini 2013, Song 2016, Li 2018, Ramzi 2015]

Substrates and products:
- enzyme GSAM catalyzes the transamination of GSA substrate to form 5-aminolevulinate by an unusual intramolecular exchange of amino and oxo groups via the intermediate 4,5-diaminovalerate (DAVA). The reaction starts with imine formation between pyridoxamine 5'-phosphate and the aldehyde of GSA. During the first half of the reaction pyridoxamine 5'-phosphate is converted to pyridoxal 5'-phosphate, while pyridoxamine 5'-phosphate is regenerated in the second half of the reaction upon 5-aminolevulinate formation; Arabidopsis thaliana [Song 2016]
- (S)-4-Amino-5-oxopentanoate -> 5-Amino-4-oxopentanoate; Hordeum vulgare, Synechococcus sp., Chlamydomonas reinhardtii, Pisum sativum, Escherichia coli, Chlorella vulgaris, Saccharolobus solfataricus, Saccharolobus solfataricus P2, Propionibacterium freudenreichii, Xanthomonas campestris [Kannangara 1978, Kannangara 1979, Henning 1994, Wang 1984, Kannangara 1985, Mau 1988, Hoober 1988, Rieble 1991, Berry-Lowe 1992, Grimm 1989, Bull 1990, Smith 1992a, Nair 1990, Ilag 1992, Mayer 1994, Brody 1995, Jahn 1991, Grimm 1990, Nair 1991, Pugh 1992, Palmieri 1996, Smith 1991, Tyacke 1993, Murakami 1993a, Murakami 1993b]
- (S)-4-Amino-5-oxopentanoate -> 5-Amino-4-oxopentanoate; further papers [Grimm 1997]
- (S)-4-Amino-5-oxopentanoate -> 5-Amino-4-oxopentanoate (anomalous enantiomeric reaction with the (R)enantiomer); Synechococcus sp. [Smith 1992b]
- (S)-4-amino-5-oxopentanoate -> 5-aminolevulinate; Synechococcus sp. [Orriss 2010]
- (S)-4-amino-5-oxopentanoate <=> 5-aminolevulinate; Synechococcus sp., Brassica napus [Smith 1998, Tsang 2003]
- 4,5-Diaminovalerate -> ? (is a substrate for the pyridoxal 5'-phosphate form of the enzyme); Escherichia coli, Pisum sativum, Synechococcus sp. [Ilag 1992, Pugh 1992, Smith 1991]
- 4,5-Dioxovalerate -> 5-Amino-4-oxopentanoate (is a substrate for the pyridoxamine form of the enzyme); Escherichia coli, Pisum sativum, Synechococcus sp. [Ilag 1992, Pugh 1992, Smith 1991]
- L-glutamate 1-semialdehyde -> 5-aminolevulinate; Bacillus subtilis, Escherichia coli, Escherichia coli MG1655 [Ge 2010, Kang 2011]

Cofactors:
- during the first half of the reaction pyridoxamine 5'-phosphate is converted to pyridoxal 5'-phosphate, while pyridoxamine 5'-phosphate is regenerated in the second half of the reaction upon 5-aminolevulinate formation; Arabidopsis thaliana [Song 2016]
- in both the pyridoxamine 5'-phosphate- and pyridoxal 5'-phosphate-bound structures, the gating loops are well-defined in electron density and are in the ordered open conformation. The conformation of the gating loop is symmetrical; Pseudomonas aeruginosa [Li 2018]
- pyridoxal 5'-phosphate; Synechococcus sp., Brassica napus [Smith 1998, Tsang 2003]
- pyridoxal 5'-phosphate (a pyridoxamine 5'-phosphate (PMP)/pyridoxal 5'-phosphate (PLP)-dependent enzyme, binding structure with a Schiff base linkage between the cofactor and the epsilon-amino group of Lys286, overview); Pseudomonas aeruginosa [Li 2018]
- pyridoxal 5'-phosphate (a pyridoxamine 5'-phosphate (PMP)/pyridoxal 5'-phosphate (PLP)-dependent enzyme, binding structure, overview); Arabidopsis thaliana [Song 2016]
- pyridoxal 5'-phosphate (acts as cofactor and stimulates); Pisum sativum [Nair 1991]
- pyridoxal 5'-phosphate (cofactor is bound by a Schiff base to the protein); Synechococcus sp. [Brody 1995]
- pyridoxal 5'-phosphate (dependent on); Synechococcus sp., Bacillus subtilis, Escherichia coli [Orriss 2010, Ge 2010, Kang 2011]
- pyridoxal 5'-phosphate (dependent on, during the catalytic cycle, the cofactor undergoes conversion from pyridoxamine 5'-phosphate to pyridoxal 5'-phosphate, conformational changes and binding structures, overview); Synechococcus sp. [Campanini 2013]
- pyridoxal 5'-phosphate (pyridoxal 5'-phosphate binding site); Xanthomonas campestris [Murakami 1993b]
- pyridoxal 5'-phosphate (required); Chlamydomonas reinhardtii [Jahn 1991]
- pyridoxamine 5'-phosphate (a pyridoxamine 5'-phosphate (PMP)/pyridoxal 5'-phosphate (PLP)-dependent enzyme, binding structure, overview); Arabidopsis thaliana, Pseudomonas aeruginosa [Song 2016, Li 2018]
- pyridoxamine 5'-phosphate (cofactor); Saccharolobus solfataricus [Palmieri 1996]
- pyridoxamine 5'-phosphate (conversion into the active pyridoxamine-phosphate form of enzyme in an exponential process); Pisum sativum [Tyacke 1993]
- pyridoxamine 5'-phosphate (dependent on); Synechococcus sp., Bacillus subtilis [Orriss 2010, Ge 2010]
- pyridoxamine 5'-phosphate (only the pyridoxamine form of the enzyme is active); Pisum sativum [Pugh 1992]
- pyridoxamine 5'-phosphate (stimulates); Synechococcus sp. [Bull 1990]
- pyridoxamine 5'-phosphate (the pyridoxal-phosphate form of the enzyme and the pyridoxamine-phosphate form of the enzyme are similarly active); Synechococcus sp. [Smith 1991]
- vitamin B6 (subunits show asymmetry in cofactor binding); Synechococcus sp. [Grimm 1997]
- vitamin B6 (wild-type enzyme and gabaculine-resistant mutant enzyme contain vitamin B6); Synechococcus sp. [Smith 1992a]

Metals and ions:
- 15 mM Mg2+ has no effect on activity; Synechococcus sp., Chlorella vulgaris [Mayer 1994]

Activators (+):
- ethanolamine (stimulates activity of mutant enzyme Lys265Arg); Escherichia coli [Ilag 1992]
- glutamate (3fold activation of tagless recombinant enzyme); Brassica napus [Tsang 2003]
- methylamine (stimulates activity of mutant enzyme Lys265Arg); Escherichia coli [Ilag 1992]

Inhibitors (-):
- 5 mM EDTA has no effect on activity; Chlorella vulgaris, Synechococcus sp. [Mayer 1994]
- no inhibition by 3-hydroxyglutamate; Hordeum vulgare [Kannangara 1978]
- 4,5-Dioxovalerate (competitive inhibition of pyridoxamine-phosphate form of the enzyme and mixed-type inhibition of the pyridoxal-phosphate form of the enzyme); Synechococcus sp. [Smith 1991]
- 4-Amino-5-fluoro-pentanoic acid; Synechococcus sp. [Bull 1990]
- 4-Amino-5-hexenoic acid; Pisum sativum [Nair 1990]
- 4-Amino-5-hexynoic acid; Pisum sativum [Nair 1990]
- Aminooxyacetate; Chlamydomonas reinhardtii [Jahn 1991]
- Aminooxyacetate (20 mM, 57% inhibition); Hordeum vulgare [Kannangara 1978]
- cycloserine (20 mM, 43% inhibition); Hordeum vulgare [Kannangara 1978]
- D-penicillamine (20 mM, 9% inhibition); Hordeum vulgare [Kannangara 1978]
- gabaculine; Synechococcus sp., Chlamydomonas reinhardtii, Saccharolobus solfataricus [Bull 1990, Jahn 1991, Matters 1994]
- gabaculine (0.0005 mM, 50% inhibition. The inhibition is reversible up to 1 h after its addition, if the gabaculine is removed by gel filtration, before the enzyme is incubated by gel filtration, before the enzyme is incubated with substrate. Irreversible inhibition is obtained by preincubation of the enzyme at 30°C either for several hours with gabaculine alone or for a few min with both gabaculine and glutamate-1-semialdehyde); Synechococcus sp. [Rieble 1991]
- gabaculine (0.005 mM, 83% inhibition. Irreversible inhibition which requires the presence of either glutamate-1-semialdehyde or 5-amino-4-oxopentanoate); Hordeum vulgare [Kannangara 1985]
- gabaculine (complete inactivation by gabaculine when the enzyme is exposed to 5-amino-4-oxopentanoate, levulinate or 4,5-dioxovalerate in absence of glutamate 1-semialdehyde); Hordeum vulgare [Hoober 1988]
- gabaculine (potent inhibitor); Synechococcus sp. [Orriss 2010]
- gabaculine (wild-type enzyme is inhibited, gabaculine-resistant mutant enzyme is not inhibited); Synechococcus sp. [Smith 1992a]
- glyoxylate (20 mM, 27% inhibition); Hordeum vulgare [Kannangara 1978]
- p-chloromercuribenzoate (0.1 mM, 45% inhibition); Hordeum vulgare [Kannangara 1978]
- pyridoxal 5'-phosphate; Synechococcus sp. [Bull 1990]
- pyridoxal 5'-phosphate (5 mM, 47% inhibition); Hordeum vulgare [Kannangara 1978]

IC50:
- 0.0028 mM for gabaculine (wild type enzyme); Synechococcus sp. [Orriss 2010]
- 0.32 mM for gabaculine (mutant enzyme M248I); Synechococcus sp. [Orriss 2010]

KM:
- 0.001 mM for 4,5-Diaminovalerate; Synechococcus sp. [Smith 1991]
- 0.022 mM for (S)-4-Amino-5-oxopentanoate (gabaculine-resistant mutant enzyme); Synechococcus sp. [Smith 1992a]
- 0.025 mM for (S)-4-Amino-5-oxopentanoate; Hordeum vulgare [Berry-Lowe 1992]
- 0.046 mM for (S)-4-Amino-5-oxopentanoate (wild-type enzyme); Synechococcus sp. [Smith 1992a]
- 0.067 mM for (S)-4-Amino-5-oxopentanoate; Synechococcus sp. [Smith 1991]
- 0.38 mM for (S)-4-Amino-5-oxopentanoate; Saccharolobus solfataricus [Palmieri 1996]
- 0.4 mM for (S)-4-Amino-5-oxopentanoate; Hordeum vulgare [Kannangara 1978]
- 1.4 mM for 4,5-Dioxovalerate; Synechococcus sp. [Smith 1991]

kcat:
- 0.077 s-1 for (S)-4-Amino-5-oxopentanoate (gabaculine-resistant mutant enzyme); Synechococcus sp. [Smith 1992a]
- 0.11 s-1 for (S)-4-Amino-5-oxopentanoate; Hordeum vulgare [Berry-Lowe 1992]
- 0.47 s-1 for (S)-4-Amino-5-oxopentanoate (wild-type enzyme); Synechococcus sp. [Smith 1992a]
- 0.95 s-1 for (S)-4-Amino-5-oxopentanoate; Synechococcus sp. [Smith 1991]

Specific activity:
- 0.00009 µmol/min/mg; Synechococcus sp. [Rieble 1991]
- 0.0022 µmol/min/mg (mutant enzyme M248I); Synechococcus sp. [Orriss 2010]
- 0.0123 µmol/min/mg (wild type enzyme); Synechococcus sp. [Orriss 2010]
- 0.015 µmol/min/mg (recombinant GSA-AT); Brassica napus [Tsang 2003]
- 0.2 µmol/min/mg; Chlamydomonas reinhardtii [Jahn 1991]
- 0.384 µmol/min/mg; Hordeum vulgare [Berry-Lowe 1992]
- 1.4 µmol/min/mg; Pisum sativum [Nair 1991]

Function:
- structure-function analysis., overview. Enzyme AtGSA1 forms an asymmetric dimer and displays asymmetry in cofactor binding as well as in the gating-loop orientation. The mobility of residues Gly163, Ser164 and Gly165 is important for reorientation of the gating loop. The asymmetry of the AtGSA1 structure supports the previously proposed negative cooperativity between monomers of GSAM; Arabidopsis thaliana [Song 2016]
- the entrance of the catalytic site is protected by a loop that is believed to switch from an open to a closed conformation during catalysis. The structure of the mobile loop is related to the form of the cofactor bound to the active site, allowing for asymmetry within the dimer the structure of the mobile loop is related to the form of the cofactor bound to the active site, allowing for asymmetry within the dimer. Conformation of the active site loop in different crystal forms of dimeric and active site accessibility, overview; Synechococcus sp. [Campanini 2013]
- three-dimensional structure analysis of wild-type and mutant enzymes, overview. In both the pyridoxamine 5'-phosphate- and pyridoxal 5'-phosphate-bound structures, the gating loops are well-defined in electron density and are in the ordered open conformation. The conformation of the gating loop is symmetrical; Pseudomonas aeruginosa [Li 2018]
- evolution (the enzyme is a member of the GSAM family); Pseudomonas aeruginosa [Li 2018]
- physiological function (co-expression of hemL with hemAM achieves asignificantly increased 5-aminolevulinate production); Escherichia coli [Kang 2011]

Expression:
- overexpression of gltX does not affect the transcription of hemL; Escherichia coli [Kang 2011]

Localisation:
- chloroplast; Hordeum vulgare [Hoober 1988]
- chloroplast (mature); Hordeum vulgare [Kannangara 1978]
- chloroplast (the enzyme has an N-terminal plastid-targeting sequence); Arabidopsis thaliana [Song 2016]
- etioplast (stroma); Hordeum vulgare [Kannangara 1979]
- plastid (low specific activity in etiolated plastids compared to greening plastids); Hordeum vulgare [Kannangara 1978]

Source tissue:
- leaf; Pisum sativum [Nair 1990, Nair 1991, Pugh 1992]
- leaf (greening); Hordeum vulgare [Kannangara 1978, Kannangara 1979, Kannangara 1985, Hoober 1988]

Variants:
- gabaculine-resistant mutant enzyme with a 3 times lower catalytic efficiency and impaired prototropic rearrangement and transaldimination; Synechococcus sp. [Smith 1992a]
- improved biological production of 5-aminolevulinate in Corynebacterium glutamicum is achieved by overexpressing the glutamate-initiated C5 pathway. Copies of the glutamyl t-RNA reductase HemA from several bacteria (Corynebacterium glutamicum, Escherichia coli, Bacillus subtilis, Salmonella typhimurium, and Klebsiella pneumoniae) are mutated by site-directed mutagenesis of which a HemA version from Salmonella typhimurium exhibits the highest 5-aminolevulinate production. Cultivation of the HemA-expressing strain produces approximately 204 mg/l of 5-aminolevulinate, while co-expression with HemL (glutamate-1-semialdehyde amino-transferase) increases 5-aminolevulinate concentration to 457 mg/L, representing 11.6fold and 25.9fold increases over the control strain (17 mg/l of 5-aminolevulinate). 5-Aminolevulinate overproduction can also be increased by reducing the formation of heme, which has been shown to have inhibitory effects on HemA activity. Method evaluation and optimization, overview; Corynebacterium glutamicum [Ramzi 2015]
- K272A (mutant enzyme Lys272Ala is inactive); Synechococcus sp. [Henning 1994]
- K286A (site-directed mutagenesis); Pseudomonas aeruginosa [Li 2018]
- L265E (mutant Lys265Arg has 2% of the enzymatic activity compared to the wild-type enzyme, the dimeric structure is not influenced, activity is stimulated by addition of exogenous amines such as ethanolamine and methylamine); Escherichia coli [Ilag 1992]
- M248I (the M248I point mutation confers about 100fold increased gabaculine resistance to GSAM); Synechococcus sp. [Orriss 2010]

Subunits:
- the overall structure of AtGSA1 consists of three sequentially arranged domains: the N-terminal domain (Val1-Asp63, mature protein) comprises one alpha-helix and a three-stranded antiparallel beta-sheet, the pyridoxamine 5'-phosphate/pyridoxal 5'-phosphate-binding domain (Tyr64-Gly328), which is also the catalytic domain, contains a central seven-stranded beta-sheet with one antiparallel and six parallel beta-strands, and the C-terminal domain (Thr329-Ile434) is composed of a three-stranded antiparallel beta-sheet with four helices covering the outer surface. Asymmetry of AtGSA1 in the gating-loop conformation, overview; Arabidopsis thaliana [Song 2016]
- x * 45043, calculation from nucleotide sequence; Xanthomonas campestris [Murakami 1993b]
- x * 45932, calculation from nucleotide sequence; Propionibacterium freudenreichii [Murakami 1993a]
- x * 46000, SDS-PAGE; Hordeum vulgare, Synechococcus sp. [Grimm 1989]
- x * 67000, SDS-PAGE; Hordeum vulgare [Kannangara 1978]
- dimer; Escherichia coli, Synechococcus sp. [Ilag 1992, Campanini 2013]
- dimer (2 * 45000, SDS-PAGE); Pisum sativum [Nair 1991]
- dimer (2 * 45500, SDS-PAGE, native and recombinant GSA-AT); Brassica napus [Tsang 2003]
- dimer (2 * 46000, SDS-PAGE); Hordeum vulgare [Grimm 1990]
- dimer (2 * 46172, calculation from nucleotide sequence); Hordeum vulgare [Grimm 1990]
- dimer (2 * 56000, SDS-PAGE); Saccharolobus solfataricus [Palmieri 1996]
- dimer (enzyme AtGSA1 forms an asymmetric dimer and displays asymmetry in cofactor binding as well as in the gating-loop orientation); Arabidopsis thaliana [Song 2016]
- dimer (three-dimensional structure analysis of wild-type and mutant enzymes, overview); Pseudomonas aeruginosa [Li 2018]
- homodimer (x-ray crystallography); Bacillus subtilis [Ge 2010]
- monomer (1 * 43000, SDS-PAGE); Chlamydomonas reinhardtii [Jahn 1991]

Molecular weight:
- 100000 Da (gel filtration); Pisum sativum [Nair 1991]
- 30000 Da (gel filtration); Chlamydomonas reinhardtii [Wang 1984]
- 43000 Da (gel filtration, nondenaturing rate zonal sedimentation on glycerol gradients); Chlamydomonas reinhardtii [Jahn 1991]
- 45000 Da (2 * 45000, SDS-PAGE); Pisum sativum [Nair 1991]
- 45043 Da (x * 45043, calculation from nucleotide sequence); Xanthomonas campestris [Murakami 1993b]
- 45500 Da (2 * 45500, SDS-PAGE, native and recombinant GSA-AT); Brassica napus [Tsang 2003]
- 45932 Da (x * 45932, calculation from nucleotide sequence); Propionibacterium freudenreichii [Murakami 1993a]
- 46000 Da (2 * 46000, SDS-PAGE); Hordeum vulgare [Grimm 1990]
- 46000 Da (x * 46000, SDS-PAGE); Hordeum vulgare, Synechococcus sp. [Grimm 1989]
- 46172 Da (2 * 46172, calculation from nucleotide sequence); Hordeum vulgare [Grimm 1990]
- 500000 Da (gel filtration); Hordeum vulgare [Kannangara 1978]
- 56000 Da (2 * 56000, SDS-PAGE); Saccharolobus solfataricus [Palmieri 1996]
- 67000 Da (x * 67000, SDS-PAGE); Hordeum vulgare [Kannangara 1978]
- 87000 Da (gel filtration); Saccharolobus solfataricus [Palmieri 1996]
- 88000 Da (native and recombinant GSA-AT, gel filtration); Brassica napus [Tsang 2003]
- 98000 Da (gel filtration); Synechococcus sp. [Rieble 1991]

References:
[Kannangara 1978] Kannangara, C.G.; Gough, S.P. Biosynthesis of DELTA-aminolevulinate in greening barley leaves: glutamate 1-semialdehyde aminotransferase (1978), Carlsberg Res. Commun., 43, 185-194.
[Kannangara 1979] Kannangara, C.G.; Gough, S.P. Biosynthesis of DELTA-aminolevulinate in greening barley leaves II: induction of enzyme synthesis by light (1979), Carlsberg Res. Commun., 44, 11-20.
[Henning 1994] Henning, M.; Grimm, B.; Jenny, M.; Muller, R.; Jansonius, J.N. Crystallization and preliminary X-ray analysis of wild-type and K272A mutant glutamate 1-semialdehyde aminotransferase from Synechococcus (1994), J. Mol. Biol., 242, 591-594.
[Wang 1984] Wang, W.Y.; Huang, D.D.; Stachon, D.; Gough, S.P.; Kannangara, C.G. Purification, characterization, and fractionation of the delta-aminolevulinic acid synthesizing enzymes from light-grown Chlamydomonas reinhardtii cells (1984), Plant Physiol., 74, 569-575.
[Kannangara 1985] Kannangara, C.G.; Schouboe, A. Biosynthesis of DELTA-aminolevulinate in greeng barley leaves. VII. Glutamate 1-semialdehyde accumulation in gabaculine treated leaves (1985), Carlsberg Res. Commun., 50, 179-191.
[Mau 1988] Mau, Y.H.L.; Wang, W.Y. Biosynthesis of delta-aminolevulinic acid in Chlamydomonas reinhardtii. Study of the transamination mechanism using specifically labelled glutamate (1988), Plant Physiol., 86, 793-797.
[Hoober 1988] Hoober, J.K.; Kahn, A.; Ash, D.E.; Gough, S.P.; Kannangara, C.G. Biosynthesis of DELTA-aminolevulinate in greening barley leaves. IX. Structure of the substrate, mode of gabaculine inhibition, and the catalytic mechanism of glutamate 1-semialdehyde aminotransferase (1988), Carlsberg Res. Commun., 53, 11-25.
[Rieble 1991] Rieble, S.; Beale, S.I. Separation and partial characterization of enzymes catalyzing delta-aminolevulinic acid formation in Synechocystis sp. PCC 6803 (1991), Arch. Biochem. Biophys., 289, 289-297.
[Berry-Lowe 1992] Berry-Lowe, S.L.; Grimm, B.; Smith, M.A.; Kannangara, C.G. Purification and characterization of glutamate 1-semialdehyde aminotransferase from barley expressed in Escherichia coli (1992), Plant Physiol., 99, 1597-1603.
[Grimm 1989] Grimm, B.; Bull, A.; Welinder, K.G.; Gough, S.P.; Kannangara, C.G. Purification and partial amino acid sequence of the glutamate 1-semialdehyde aminotransferase of barley and Synechococcus (1989), Carlsberg Res. Commun., 54, 67-79.
[Bull 1990] Bull, A.D.; Breu, V.; Kannangara, C.G.; Rogers, L.J.; Smith, A.J. Cyanobacterial glutamate 1-semialdehyde aminotransferase: requirement for pyridoxal phosphate (1990), Arch. Microbiol., 154, 56-59.
[Smith 1992a] Smith, M.A.; Grimm, B. Gabaculine resistance of Synechococcus glutamate 1-semialdehyde aminotransferase (1992), Biochemistry, 31, 4122-4127.
[Nair 1990] Nair, S.P.; Kannangara, C.G.; Harwood, J.L.; John, R.A. Inhibition studies on 5-amino-4-oxopentanoate biosynthesis in Pisum sativum L. (pea) (1990), Biochem. Soc. Trans., 18, 656-657.
[Ilag 1992] Ilag, L.L.; Jahn, D. Activity and spectroscopic properties of the Escherichia coli glutamate 1-semialdehyde aminotransferase and the putative active site mutant K265R (1992), Biochemistry, 31, 7143-7151.
[Smith 1992b] Smith, M.A.; Kannangara, C.G.; Grimm, B. Glutamate 1-semialdehyde aminotransferase: anomalous enantiomeric reaction and enzyme mechanism (1992), Biochemistry, 31, 11249-11254.
[Mayer 1994] Mayer, S.M.; Rieble, S.; Beale, S.I. Metal requirement of the enzymes catalyzing conversion of glutamate to delta-aminolevulinic acid in extracts of Chlorella vulgaris and Synechocystis sp. PCC 6803 (1994), Arch. Biochem. Biophys., 312, 203-209.
[Brody 1995] Brody, S.; Andersen, J.S.; Kannangara, C.G.; Meldgaard, M.; Roepstorff, P.; von Wettstein, D. Characterization of the different spectral forms of glutamate 1-semialdehyde aminotransferase by mass spectrometry (1995), Biochemistry, 34, 15918-15924.
[Jahn 1991] Jahn, D.; Chen, M.W.; Söll, D. Purification and functional characterization of glutamate-1-semialdehyde aminotransferase from Chlamydomonas reinhardtii (1991), J. Biol. Chem., 266, 161-167.
[Grimm 1990] Grimm, B. Primary structure of a key enzyme in plant tetrapyrrole synthesis glutamate 1-semialdehyde aminotransferase (1990), Proc. Natl. Acad. Sci. USA, 87, 4169-4173.
[Nair 1991] Nair, S.P.; Harwood, J.L.; John, R.A. Direct identification and quantification of the cofactor in glutamate semialdehyde aminotransferase from pea leaves (1991), FEBS Lett., 283, 4-6.
[Pugh 1992] Pugh, C.E.; Harwood, J.L.; John, R.A. Mechanism of glutamate semialdehyde aminotransferase roles of diamino- and dioxo-intermediates in the synthesis of aminolevulinate (1992), J. Biol. Chem., 267, 1584-1588.
[Palmieri 1996] Palmieri, G.; di Palo, M.; Scaloni, A.; Orru, S.; Marino, G.; Sannia, G. Glutamate-1-semialdehyde aminotransferase from Sulfolobus solfataricus (1996), Biochem. J., 320, 541-545.
[Smith 1991] Smith, M.A.; Kannangara, C.G.; Grimm, B.; von Wettstein, D. Characterization of glutamate-1-semialdehyde aminotransferase of Synechococcus. Steady-state kinetic analysis (1991), Eur. J. Biochem., 202, 749-757.
[Tyacke 1993] Tyacke, R.J.; Harwood, J.L.; John, R.A. Properties of the pyridoxaldimine form of glutamate semialdehyde aminotransferase (glutamate-1-semialdehyde 2,1-aminomutase) and analysis of its role as an intermediate in the formation of aminolaevulinate (1993), Biochem. J., 293, 697-791.
[Murakami 1993a] Murakami, K.; Hashimoto, Y.; Murooka, Y. Cloning and characterization of the gene encoding glutamate 1-semialdehyde 2,1-aminomutase, which is involved in delta-aminolevulinic acid synthesis in Propionibacterium freudenreichii (1993), Appl. Environ. Microbiol., 59, 347-350.
[Murakami 1993b] Murakami, K.; Korbsrisate, S.; Asahara, N.; Hashimoto, Y.; Murooka, Y. Cloning and characterization of the glutamate 1-semialdehyde aminomutase gene from Xanthomonas campestris pv. phaseoli (1993), Appl. Microbiol. Biotechnol., 38, 502-506.
[Grimm 1997] Grimm, H.M.; Contestabile, R.; John, R.A.; Jansonius, J.N. Crystal structure of glutamate-1-semialdehyde aminomutase: an alpha2-dimeric vitamin B6-dependent enzyme with asymmetry in structure and active reactivity (1997), Proc. Natl. Acad. Sci. USA, 84, 4866-4871.
[Smith 1998] Smith, M.A.; King, P.J.; Grimm, B. Transient-state kinetic analysis of Synechococcus glutamate 1-semialdehyde aminotransferase (1998), Biochemistry, 37, 319-329.
[Tsang 2003] Tsang, E.W.; Hu, Z.; Chang, Q.; McGregor, D.I.; Keller, W.A. Expression of a Brassic napus glutamate 1-semialdehyde aminotransferase in Escherichia coli and characterization of the recombinant protein (2003), Protein Expr. Purif., 29, 193-201.
[Lόer 2005] Lόer, C.; Schauer, S.; Mobius, K.; Schulze, J.; Schubert, W.D.; Heinz, D.W.; Jahn, D.; Moser, J. Complex formation between glutamyl-tRNA reductase and glutamate-1-semialdehyde 2,1-aminomutase in Escherichia coli during the initial reactions of porphyrin biosynthesis (2005), J. Biol. Chem., 280, 18568-18572.
[Lv 2006] Lv, X.; Fan, J.; Ge, H.; Gao, Y.; Zhang, X.; Teng, M.; Niu, L. Cloning, expression, purification, crystallization and preliminary X-ray diffraction analysis of the glutamate-1-semialdehyde aminotransferase from Bacillus subtilis (2006), Acta Crystallogr. Sect. F, 62, 483-485.
[Stetefeld 2006] Stetefeld, J.; Jenny, M.; Burkhard, P. Intersubunit signaling in glutamate-1-semialdehyde-aminomutase (2006), Proc. Natl. Acad. Sci. USA, 103, 13688-13693.
[Orriss 2010] Orriss, G.L.; Patel, T.R.; Sorensen, J.; Stetefeld, J. Absence of a catalytic water confers resistance to the neurotoxin gabaculine (2010), FASEB J., 24, 404-414.
[Ge 2010] Ge, H.; Lv, X.; Fan, J.; Gao, Y.; Teng, M.; Niu, L. Crystal structure of glutamate-1-semialdehyde aminotransferase from Bacillus subtilis with bound pyridoxamine-5-phosphate (2010), Biochem. Biophys. Res. Commun., 402, 356-360.
[Kang 2011] Kang, Z.; Wang, Y.; Gu, P.; Wang, Q.; Qi, Q. Engineering Escherichia coli for efficient production of 5-aminolevulinic acid from glucose (2011), Metab. Eng., 13, 492-498.
[Matters 1994] Matters, G.L.; Beale, S.L. Biosynthesis of delta-aminolevulinic acid from glutamate by Sulfolobus solfataricus (1994), Arch. Microbiol., 161, 272-276.
[Campanini 2013] Campanini, B.; Bettati, S.; di Salvo, M.L.; Mozzarelli, A.; Contestabile, R. Asymmetry of the active site loop conformation between subunits of glutamate-1-semialdehyde aminomutase in solution (2013), BioMed Res. Int., 2013, 353270.
[Song 2016] Song, Y.; Pu, H.; Jiang, T.; Zhang, L.; Ouyang, M. Crystal structure of glutamate-1-semialdehyde-2,1-aminomutase from Arabidopsis thaliana (2016), Acta Crystallogr. Sect. F, 72, 448-456 .
[Li 2018] Li, S.; Lou, X.; Xu, Y.; Teng, X.; Che, S.; Liu, R.; Bartlam, M. Crystal structure of a glutamate-1-semialdehyde-aminomutase from Pseudomonas aeruginosa PAO1 (2018), Biochem. Biophys. Res. Commun., 500, 804-809 .
[Ramzi 2015] Ramzi, A.B.; Hyeon, J.E.; Kim, S.W.; Park, C.; Han, S.O. 5-Aminolevulinic acid production in engineered Corynebacterium glutamicum via C5 biosynthesis pathway (2015), Enzyme Microb. Technol., 81, 1-7 .